SKI-SMAD3 complex
Homo sapiens, CORUM

Smad proteins are the DNA-binding partners of Ski. Ski represses TGF(beta)-induced and SMAD-dependent transcriptional activation.

Functions: DNA binding; nucleus; transforming growth factor beta receptor signaling pathway; negative regulation of DNA-templated transcription; SMAD protein signal transduction
Cell line: HEK 293T cells
Purification: anti tag coimmunoprecipitation
Reference: PMID 10485843

Subunits (2):
- SKI (SKI proto-oncogene): Ski oncogene
- SMAD3 (SMAD family member 3): Mothers against decapentaplegic homolog 3
